Reaction: H(+) + LONG-CHAIN-KETONE + NADPH = NADP(+) + Secondary-Alcohols
Mass and charge balanced.
Compounds:
- H(+) (MNXM1; mnx:PROTON), H, charge 1, SMILES [H+]
- LONG-CHAIN-KETONE (MNXM528008; seedM:cpd27387), C3H4O*2, charge 0, SMILES [*]CC(=O)C[*]
- NADPH (MNXM738702; chebi:57783), C21H26N7O17P3, charge -4, SMILES NC(=O)C1=CN([C@@H]2O[C@H](COP(=O)([O-])OP(=O)([O-])OC[C@H]3O[C@@H](N4C=NC5=C4N=CN=C5N)[C@H](OP(=O)([O-])[O-])[C@@H]3O)[C@@H](O)[C@H]2O)C=CC1
- NADP(+) (MNXM5; chebi:58349), C21H25N7O17P3, charge -3, SMILES NC(=O)C1=CC=C[N+]([C@@H]2O[C@H](COP(=O)([O-])OP(=O)([O-])OC[C@H]3O[C@@H](N4C=NC5=C4N=CN=C5N)[C@H](OP(=O)([O-])[O-])[C@@H]3O)[C@@H](O)[C@H]2O)=C1
- Secondary-Alcohols (MNXM681350; seedM:cpd28169), C3H6O*2, charge 0, SMILES [*]CC(O)C[*]

The same reaction in each source database:
- ModelSEED: NADP + Secondary-Alcohols = NADPH + H+ + LONG-CHAIN-KETONE

Names: prostaglandin 9-ketoreductase; ALR3; Aldehyde reductase I; CARBONYL-REDUCTASE-NADPH-RXN.c; NADPH-dependent carbonyl reductase; Prostaglandin 9-ketoreductase; Xenobiotic ketone reductase; aldehyde reductase 1; carbonyl reductase; carbonyl reductase (NADPH); carbonyl reductase (NADPH2); nonspecific NADPH-dependent carbonyl reductase; secondary-alcohol:NADP+ oxidoreductase; xenobiotic ketone reductase; CARBONYL-REDUCTASE-NADPH-RXN.x
EC numbers: 1.1.1.184 (carbonyl reductase (NADPH))
Source identifiers: ModelSEED rxn19252, ModelSEED rxn27742
MetaNetX MNXR175341
